Mir301b (MGI:MGI:3691602)
GO-CAM causal activity model. Organism: Mus musculus.

Annotated activities:
- Mir301b acts causally upstream of or within long-term synaptic potentiation [expression pattern: PMID 25858512]
- Mir301b acts causally upstream of or within cellular response to leukemia inhibitory factor [expression pattern: PMID 20439489]